EC 7.2.2.12: P-type Zn(2+) transporter

Reaction catalysed:
- Zn(2+)(in) + ATP + H2O = Zn(2+)(out) + ADP + phosphate + H(+)
Other names: P1B-type ATPase; zinc-translocating P-type ATPase; Zn(2+)-exporting ATPase
Comments:
- A P-type ATPase that undergoes covalent phosphorylation during the transport cycle.
- The enzyme, present in prokaryotes and photosynthetic eukaryotes, exports Zn(2+) and the related cations Cd(2+) and Pb(2+).
- Formerly EC 3.6.3.5.
Class: Translocases (EC 7.-.-.-) > Catalysing the translocation of inorganic cations (EC 7.2.-.-) > Linked to the hydrolysis of a nucleoside triphosphate (EC 7.2.2.-)
Rhea reactions: Zn(2+)(in) + ATP + H2O = Zn(2+)(out) + ADP + phosphate + H(+) (RHEA:20621)

Swiss-Prot proteins (14 in 10 organisms):
- Arabidopsis thaliana (Mouse-ear cress): HMA1 (Q9M3H5), HMA2 (Q9SZW4), HMA3 (P0CW78), HMA4 (O64474)
- Bacillus subtilis (strain 168): cadA (O32219)
- Escherichia coli (strain K12): zntA (P37617)
- Helicobacter felis: cadA (Q9RQB4)
- Helicobacter pylori (strain ATCC 700392 / 26695) (Campylobacter pylori): cadA (Q59465)
- Helicobacter pylori (strain J99 / ATCC 700824) (Campylobacter pylori J99): cadA (Q9ZL53)
- Mycobacterium marinum (strain ATCC BAA-535 / M): ctpC (B2HEM2)
- Oryza sativa subsp. japonica (Rice): HMA2 (A3BF39), HMA3 (Q8H384)
- Shigella sonnei (strain Ss046): zntA (Q3YW59)
- Synechocystis sp. (strain ATCC 27184 / PCC 6803 / Kazusa): ziaA (Q59998)
